Organism: Homo sapiens (Human)

Member: Nicotinamide riboside kinase 1, gene NMRK1, UniProt Q9NWW6, EC 2.7.1.22, 2.7.1.173
  beta-nicotinamide D-riboside + ATP = beta-nicotinamide D-ribonucleotide + ADP + H(+) [RHEA:14017] PMID:17914902, PMID:8809081
  beta-D-ribosylnicotinate + ATP = nicotinate beta-D-ribonucleotide + ADP + H(+) [RHEA:25568] PMID:17914902, PMID:8809081
  Function: Catalyzes the phosphorylation of nicotinamide riboside (NR) and nicotinic acid riboside (NaR) to form nicotinamide mononucleotide (NMN) and nicotinic acid mononucleotide (NaMN). The enzyme also phosphorylates the antitumor drugs tiazofurin and 3-deazaguanosine.
  Evidence for the pathway: curator inference (PMID:17914902)
Member: Nicotinamide riboside kinase 2, gene NMRK2, UniProt Q9NPI5, EC 2.7.1.22, 2.7.1.173
  beta-nicotinamide D-riboside + ATP = beta-nicotinamide D-ribonucleotide + ADP + H(+) [RHEA:14017] PMID:17914902
  beta-D-ribosylnicotinate + ATP = nicotinate beta-D-ribonucleotide + ADP + H(+) [RHEA:25568] PMID:17914902
  Evidence for the pathway: curator inference (PMID:17914902)

Sub-pathway: nicotinamide D-ribonucleotide from 5-phospho-alpha-D-ribose 1-diphosphate and nicotinamide
Step 1 of 1: Nicotinamide phosphoribosyltransferase, gene NAMPT, UniProt P43490, EC 2.4.2.12
  5-phospho-alpha-D-ribose 1-diphosphate + nicotinamide + H(+) => beta-nicotinamide D-ribonucleotide + diphosphate [RHEA:16149]
  Regulation: Inhibited by FK866. FK866 competes for the same binding site as nicotinamide, but due to its very low dissociation rate, it is essentially an irreversible inhibitor.
  Location: Nucleus. Cytoplasm. Secreted

Sub-pathway: NAD(+) from nicotinamide D-ribonucleotide
Step 1 of 1: Nicotinamide/nicotinic acid mononucleotide adenylyltransferase 1, gene NMNAT1, UniProt Q9HAN9, EC 2.7.7.1, 2.7.7.18
  beta-nicotinamide D-ribonucleotide + ATP + H(+) <=> diphosphate + NAD(+) [RHEA:21360] PMID:11027696, PMID:17402747
  nicotinate beta-D-ribonucleotide + ATP + H(+) <=> deamido-NAD(+) + diphosphate [RHEA:22860] PMID:17402747
  Cofactors: Zn(2+), Mg(2+)
  Regulation: Activity is strongly inhibited by galotannin. Inhibited by P1-(adenosine-5')-P4-(nicotinic-acid-riboside-5')-tetraphosphate (Nap4AD).
  Location: Nucleus
  Function: Catalyzes the formation of NAD(+) from nicotinamide mononucleotide (NMN) and ATP (PubMed:17402747). Can also use the deamidated form; nicotinic acid mononucleotide (NaMN) as substrate with the same efficiency (PubMed:17402747). Can use triazofurin monophosphate (TrMP) as substrate (PubMed:17402747). Also catalyzes the reverse reaction, i.e. the pyrophosphorolytic cleavage of NAD(+) (PubMed:17402747). For the pyrophosphorolytic activity, prefers NAD(+) and NaAD as substrates and degrades NADH, nicotinic acid adenine dinucleotide phosphate (NHD) and nicotinamide guanine dinucleotide (NGD) less effectively (PubMed:17402747). Involved in the synthesis of ATP in the nucleus, together with PARP1, PARG and NUDT5 (PubMed:27257257). Nuclear ATP generation is required for extensive chromatin remodeling events that are energy-consuming (PubMed:27257257). Also acts as a cofactor for glutamate and aspartate ADP-ribosylation by directing PARP1 catalytic activity to glutamate and aspartate residues on histones (By similarity). Fails to cleave phosphorylated dinucleotides NADP(+), NADPH and NaADP(+) (PubMed:17402747). Protects against axonal degeneration following mechanical or toxic insults (By similarity). Neural protection does not correlate with cellular NAD(+) levels but may still require enzyme activity (By similarity).
  Evidence for the pathway: curator inference (PMID:17402747)
Step 1 of 1: Nicotinamide/nicotinic acid mononucleotide adenylyltransferase 2, gene NMNAT2, UniProt Q9BZQ4, EC 2.7.7.1, 2.7.7.18
  beta-nicotinamide D-ribonucleotide + ATP + H(+) <=> diphosphate + NAD(+) [RHEA:21360] PMID:16118205, PMID:17402747
  nicotinate beta-D-ribonucleotide + ATP + H(+) <=> deamido-NAD(+) + diphosphate [RHEA:22860] PMID:16118205, PMID:17402747
  Cofactors: Mg(2+)
  Regulation: Inhibited by P1-(adenosine-5')-P3-(nicotinamide-riboside-5')-triphosphate (Np3AD) and P1-(adenosine-5')-P4-(nicotinamide-riboside-5')-tetraphosphate (Np4AD).
  Location: Golgi apparatus membrane; Lipid-anchor. Cytoplasmic vesicle membrane; Lipid-anchor. Cytoplasm. Cell projection, axon
  Function: Nicotinamide/nicotinate-nucleotide adenylyltransferase that acts as an axon maintenance factor (By similarity). Axon survival factor required for the maintenance of healthy axons: acts by delaying Wallerian axon degeneration, an evolutionarily conserved process that drives the loss of damaged axons (By similarity). Catalyzes the formation of NAD(+) from nicotinamide mononucleotide (NMN) and ATP (PubMed:16118205, PubMed:17402747). Can also use the deamidated form; nicotinic acid mononucleotide (NaMN) as substrate but with a lower efficiency (PubMed:16118205, PubMed:17402747). Cannot use triazofurin monophosphate (TrMP) as substrate (PubMed:16118205, PubMed:17402747). Also catalyzes the reverse reaction, i.e. the pyrophosphorolytic cleavage of NAD(+) (PubMed:16118205, PubMed:17402747). For the pyrophosphorolytic activity prefers NAD(+), NADH and NaAD as substrates and degrades nicotinic acid adenine dinucleotide phosphate (NHD) less effectively (PubMed:16118205, PubMed:17402747). Fails to cleave phosphorylated dinucleotides NADP(+), NADPH and NaADP(+) (PubMed:16118205, PubMed:17402747). Also acts as an activator of ADP-ribosylation by supporting the catalytic activity of PARP16 and promoting mono-ADP-ribosylation of ribosomes by PARP16 (PubMed:34314702). May be involved in the maintenance of axonal integrity (By similarity).
  Evidence for the pathway: experimental (PMID:16118205, PMID:17402747)
Step 1 of 1: Nicotinamide/nicotinic acid mononucleotide adenylyltransferase 3, gene NMNAT3, UniProt Q96T66, EC 2.7.7.18, 2.7.7.1
  beta-nicotinamide D-ribonucleotide + ATP + H(+) <=> diphosphate + NAD(+) [RHEA:21360] PMID:16118205, PMID:17402747, PMID:26616331
  nicotinate beta-D-ribonucleotide + ATP + H(+) <=> deamido-NAD(+) + diphosphate [RHEA:22860] PMID:16118205, PMID:17402747
  Cofactors: Mg(2+)
  Regulation: Activity is strongly inhibited by galotannin. Inhibited by P1-(adenosine-5')-P4-(nicotinic-acid-riboside-5')-tetraphosphate (Nap4AD).
  Location: Mitochondrion
  Evidence for the pathway: curator inference (PMID:16118205, PMID:17402747)

Sub-pathway: nicotinate D-ribonucleotide from nicotinate
Step 1 of 1: Nicotinate phosphoribosyltransferase, gene NAPRT, UniProt Q6XQN6, EC 6.3.4.21
  5-phospho-alpha-D-ribose 1-diphosphate + nicotinate + ATP + H2O = nicotinate beta-D-ribonucleotide + ADP + phosphate + diphosphate [RHEA:36163] PMID:17604275, PMID:21742010, PMID:26042198
  Cofactors: Mg(2+), Mn(2+)
  Location: Cytoplasm, cytosol
  Function: Catalyzes the first step in the biosynthesis of NAD from nicotinic acid, the ATP-dependent synthesis of beta-nicotinate D-ribonucleotide from nicotinate and 5-phospho-D-ribose 1-phosphate (PubMed:17604275, PubMed:21742010, PubMed:26042198). Helps prevent cellular oxidative stress via its role in NAD biosynthesis (PubMed:17604275).
  Evidence for the pathway: experimental (PMID:17604275, PMID:21742010, PMID:26042198)

Sub-pathway: quinolinate from L-kynurenine
Step 1 of 3: Kynurenine 3-monooxygenase, gene KMO, UniProt O15229, EC 1.14.13.9
  L-kynurenine + NADPH + O2 + H(+) = 3-hydroxy-L-kynurenine + NADP(+) + H2O [RHEA:20545] PMID:10672018, PMID:29429898, PMID:9237672
  Cofactors: FAD
  Location: Mitochondrion outer membrane; Multi-pass membrane protein
  Function: Catalyzes the hydroxylation of L-kynurenine (L-Kyn) to form 3-hydroxy-L-kynurenine (L-3OHKyn) (PubMed:23575632, PubMed:26752518, PubMed:28604669, PubMed:29208702, PubMed:29429898). Required for synthesis of quinolinic acid, a neurotoxic NMDA receptor antagonist and potential endogenous inhibitor of NMDA receptor signaling in axonal targeting, synaptogenesis and apoptosis during brain development. Quinolinic acid may also affect NMDA receptor signaling in pancreatic beta cells, osteoblasts, myocardial cells, and the gastrointestinal tract (Probable).
  Evidence for the pathway: by sequence model
Step 2 of 3: Kynureninase, gene KYNU, UniProt Q16719, EC 3.7.1.3
  L-kynurenine + H2O = anthranilate + L-alanine + H(+) [RHEA:16813] PMID:11985583, PMID:17300176, PMID:8706755, PMID:9180257
  3-hydroxy-L-kynurenine + H2O = 3-hydroxyanthranilate + L-alanine + H(+) [RHEA:25143] PMID:11985583, PMID:17300176, PMID:28792876, PMID:8706755, PMID:9180257
  Cofactors: pyridoxal 5'-phosphate
  Regulation: Inhibited by o-methoxybenzoylalanine (OMBA).
  Location: Cytoplasm, cytosol
  Function: Catalyzes the cleavage of L-kynurenine (L-Kyn) and L-3-hydroxykynurenine (L-3OHKyn) into anthranilic acid (AA) and 3-hydroxyanthranilic acid (3-OHAA), respectively. Has a preference for the L-3-hydroxy form. Also has cysteine-conjugate-beta-lyase activity.
  Evidence for the pathway: experimental (PMID:28792876)
Step 3 of 3: 3-hydroxyanthranilate 3,4-dioxygenase, gene HAAO, UniProt P46952, EC 1.13.11.6
  3-hydroxyanthranilate + O2 = (2Z,4Z)-2-amino-3-carboxymuconate 6-semialdehyde [RHEA:17953] PMID:28792876, PMID:7514594
  Cofactors: Fe(2+)
  Location: Cytoplasm, cytosol
  Function: Catalyzes the oxidative ring opening of 3-hydroxyanthranilate to 2-amino-3-carboxymuconate semialdehyde, which spontaneously cyclizes to quinolinate.
  Evidence for the pathway: experimental (PMID:28792876)

Sub-pathway: nicotinate D-ribonucleotide from quinolinate
Step 1 of 1: Nicotinate-nucleotide pyrophosphorylase [carboxylating], gene QPRT, UniProt Q15274, EC 2.4.2.19
  nicotinate beta-D-ribonucleotide + CO2 + diphosphate = quinolinate + 5-phospho-alpha-D-ribose 1-diphosphate + 2 H(+) [RHEA:12733] PMID:17868694, PMID:24038671, PMID:9473669
  Regulation: Activity toward QA is slightly repressed by phosphoribosylpyrophosphate (PRPP) in both a competitive and a non-competitive manner (PubMed:17868694). Competitively inhibited by phthalic acid (PHT) (PubMed:24038671).
  Function: Involved in the catabolism of quinolinic acid (QA).
  Evidence for the pathway: experimental (PMID:17868694, PMID:24038671, PMID:9473669)

Sub-pathway: deamido-NAD(+) from nicotinate D-ribonucleotide
Step 1 of 1: Nicotinamide/nicotinic acid mononucleotide adenylyltransferase 1, gene NMNAT1, UniProt Q9HAN9, EC 2.7.7.1, 2.7.7.18
  beta-nicotinamide D-ribonucleotide + ATP + H(+) <=> diphosphate + NAD(+) [RHEA:21360] PMID:11027696, PMID:17402747
  nicotinate beta-D-ribonucleotide + ATP + H(+) <=> deamido-NAD(+) + diphosphate [RHEA:22860] PMID:17402747
  Cofactors: Zn(2+), Mg(2+)
  Regulation: Activity is strongly inhibited by galotannin. Inhibited by P1-(adenosine-5')-P4-(nicotinic-acid-riboside-5')-tetraphosphate (Nap4AD).
  Location: Nucleus
  Evidence for the pathway: curator inference (PMID:17402747)
Step 1 of 1: Nicotinamide/nicotinic acid mononucleotide adenylyltransferase 2, gene NMNAT2, UniProt Q9BZQ4, EC 2.7.7.1, 2.7.7.18
  beta-nicotinamide D-ribonucleotide + ATP + H(+) <=> diphosphate + NAD(+) [RHEA:21360] PMID:16118205, PMID:17402747
  nicotinate beta-D-ribonucleotide + ATP + H(+) <=> deamido-NAD(+) + diphosphate [RHEA:22860] PMID:16118205, PMID:17402747
  Cofactors: Mg(2+)
  Regulation: Inhibited by P1-(adenosine-5')-P3-(nicotinamide-riboside-5')-triphosphate (Np3AD) and P1-(adenosine-5')-P4-(nicotinamide-riboside-5')-tetraphosphate (Np4AD).
  Location: Golgi apparatus membrane; Lipid-anchor. Cytoplasmic vesicle membrane; Lipid-anchor. Cytoplasm. Cell projection, axon
  Function: Nicotinamide/nicotinate-nucleotide adenylyltransferase that acts as an axon maintenance factor (By similarity). Axon survival factor required for the maintenance of healthy axons: acts by delaying Wallerian axon degeneration, an evolutionarily conserved process that drives the loss of damaged axons (By similarity). Catalyzes the formation of NAD(+) from nicotinamide mononucleotide (NMN) and ATP (PubMed:16118205, PubMed:17402747). Can also use the deamidated form; nicotinic acid mononucleotide (NaMN) as substrate but with a lower efficiency (PubMed:16118205, PubMed:17402747). Cannot use triazofurin monophosphate (TrMP) as substrate (PubMed:16118205, PubMed:17402747). Also catalyzes the reverse reaction, i.e. the pyrophosphorolytic cleavage of NAD(+) (PubMed:16118205, PubMed:17402747). For the pyrophosphorolytic activity prefers NAD(+), NADH and NaAD as substrates and degrades nicotinic acid adenine dinucleotide phosphate (NHD) less effectively (PubMed:16118205, PubMed:17402747). Fails to cleave phosphorylated dinucleotides NADP(+), NADPH and NaADP(+) (PubMed:16118205, PubMed:17402747). Also acts as an activator of ADP-ribosylation by supporting the catalytic activity of PARP16 and promoting mono-ADP-ribosylation of ribosomes by PARP16 (PubMed:34314702). May be involved in the maintenance of axonal integrity (By similarity).
  Evidence for the pathway: experimental (PMID:16118205, PMID:17402747)
Step 1 of 1: Nicotinamide/nicotinic acid mononucleotide adenylyltransferase 3, gene NMNAT3, UniProt Q96T66, EC 2.7.7.18, 2.7.7.1
  beta-nicotinamide D-ribonucleotide + ATP + H(+) <=> diphosphate + NAD(+) [RHEA:21360] PMID:16118205, PMID:17402747, PMID:26616331
  nicotinate beta-D-ribonucleotide + ATP + H(+) <=> deamido-NAD(+) + diphosphate [RHEA:22860] PMID:16118205, PMID:17402747
  Cofactors: Mg(2+)
  Regulation: Activity is strongly inhibited by galotannin. Inhibited by P1-(adenosine-5')-P4-(nicotinic-acid-riboside-5')-tetraphosphate (Nap4AD).
  Location: Mitochondrion
  Function: Catalyzes the formation of NAD(+) from nicotinamide mononucleotide (NMN) and ATP (PubMed:16118205, PubMed:17402747, PubMed:26616331). Can also use the deamidated form; nicotinic acid mononucleotide (NaMN) as substrate with the same efficiency. Can use triazofurin monophosphate (TrMP) as substrate. Can also use GTP and ITP as nucleotide donors. Also catalyzes the reverse reaction, i.e. the pyrophosphorolytic cleavage of NAD(+). For the pyrophosphorolytic activity, can use NAD(+), NADH, NaAD, nicotinic acid adenine dinucleotide phosphate (NHD), nicotinamide guanine dinucleotide (NGD) as substrates. Fails to cleave phosphorylated dinucleotides NADP(+), NADPH and NaADP(+). Protects against axonal degeneration following injury (PubMed:16118205, PubMed:17402747). May be involved in the maintenance of axonal integrity (By similarity). Also functions as a stress-response chaperone protein that prevents toxic aggregation of proteins; this function may be independent of its NAD(+) synthesis activity (PubMed:18344983).
  Evidence for the pathway: curator inference (PMID:16118205, PMID:17402747)

Sub-pathway: NAD(+) from deamido-NAD(+) (L-Gln route)
Step 1 of 1: Glutamine-dependent NAD(+) synthetase, gene NADSYN1, UniProt Q6IA69, EC 6.3.5.1
  deamido-NAD(+) + L-glutamine + ATP + H2O => L-glutamate + AMP + diphosphate + NAD(+) + H(+) [RHEA:24384] PMID:12547821, PMID:31883644
  Evidence for the pathway: curator inference (PMID:12547821)

Pathway: NAD(+) biosynthesis (cofactor biosynthesis) in Homo sapiens (Human).
